Reaction: 4,21-Dehydrogeissoschizine <-> 19-epi-Cathenamine (SABIO-RK)
Pathways: Biosynthesis of secondary metabolites; Indole alkaloid biosynthesis
KEGG Reaction: R05873